Organism: Homo sapiens

Regulation collected from pathway and interaction resources:
PHF1 (PHD finger protein 1) activates [this gene product] [InnateDB, SPIKE; PMID 24457600, 18285464]
CSNK2A2 (Casein kinase II subunit alpha') activates [this gene product] [SIGNOR; PMID 36351927]
PLK1 (Serine/threonine-protein kinase PLK1) inhibits [this gene product] [PhosphoSite, SIGNOR, iPTMnet; PMID 25855382]
E2F4 (Transcription factor E2F4) induces transcription of [this gene product] [DoRothEA-A, HTRIdb, PAZAR, RegNetwork, TRED, DoRothEA confidence A; PMID 17531812]
hsa-miR-200b-3p targets the mRNA of [this gene product] [miRTarBase; PMID 23735840, 24169343]
hsa-miR-128a targets the mRNA of [this gene product] [miRTarBase; PMID 23733246]
hsa-miR-138-5p targets the mRNA of [this gene product] [miRTarBase; PMID 21770894]
hsa-miR-19a targets the mRNA of [this gene product] [miRTarBase; PMID 23451058]
hsa-miR-200c targets the mRNA of [this gene product] [miRTarBase; PMID 24169343]
hsa-miR-362-5p targets the mRNA of [this gene product] [miRTarBase; PMID 31423228]
hsa-miR-487b-3p targets the mRNA of [this gene product] [miRTarBase; PMID 23426183]
CDKN2B-AS1 acts on [this gene product] [LncRNADisease; PMID 21151178, 21874119]
HOTAIR acts on [this gene product] [LncRNADisease; PMID 19015002]
Xist acts on [this gene product] [lncrnadb; PMID 20542000]
Phosphorylation at Ser539 by PLK1 [PhosphoSite, SIGNOR; PMID 25855382]
Phosphorylation at Ser541 by PLK1 [PhosphoSite, SIGNOR; PMID 25855382]
Phosphorylation at Ser546 by PLK1 [PhosphoSite, SIGNOR; PMID 25855382]
Phosphorylation at Ser583 by CSNK2A2 [SIGNOR; PMID 36351927]
Binding partners, no direction known: AEBP2 [HINT, HPRD; PMID 15225548, 20075857, 29348366, 29499137, 33479123, 33514705, 33961781, 35016035, 37733873]; CTCF [BioGRID, HINT, Lit-BM-17; PMID 21536749, 18662993]; EED [HINT, IntAct; PMID 15225548, 20075857, 20543829, 21078963, 22439931, 23280602, 26496610, 27121947, 27122193, 27739677, 29211475, 29348366, 33479123, 33514705, 33961781, 35016035, 36351927, 37733873]; EWSR1 [InnateDB, Lit-BM-17; PMID 24457600, 20211142]; EZH2 [BioGRID, HINT, HPRD, InnateDB, IntAct; PMID 26130719, 19734898, 20075857, 20543829, 21123648, 22439931, 23079660, 23684459, 24183680, 26496610, 27121947, 27728805, 27739677, 29348366, 33211010, 33479123, 33961781, 34591612, 35013218, 35016035, 37553330, 37733873, 16224021, 24457600]; JARID2 [HINT, InnateDB; PMID 20075857, 29348366, 31959557, 33479123, 33514705, 33961781, 24457600]; PHF19 [HINT, InnateDB; PMID 31959557, 33961781, 24457600]

Intercellular roles and location: intracellular

Target: SUZ12
Identifier: Q15022
Protein name: Polycomb protein SUZ12